Candidate Homo sapiens genes, from OCR of the figure and alias matching: PDE11A, PRKAR1A, FH, ARMC5, MEN1, MC2R, CTNNB1

Caption: Aberrations in the cyclic AMP-dependent signaling pathway in adrenocortical tumors. Mutations such as activating mutations of GNAS, in McCune–Albright syndrome; inactivating germline mutations in PDE11A in primary pigmented nodular adrenocortical hyperplasia (PPNAD); and inactivating germline mutations of PRKAR1A in Carney’s complex, all predispose to the formation of adrenocortical tumors through a cyclic AMP-dependent process. Abbreviations: α, β, γ, Gs-protein subunits; AC, adenyl cyclase; ACA, adrenocortical adenoma; C, catalytic subunit of protein kinase A; cAMP, cyclic AMP; CREB, cyclic AMP response element-binding protein, a transcription factor; GPCR, G-protein-coupled receptor; PBMAH, bilateral macronodular adrenocortical hyperplasia; PDE, phosphodiesterase; PKA, protein kinase A; R, the regulatory subunits of protein kinase; PPNAD, primary pigmented nodular adrenocortical disease. Courtesy of Stratakis Lab, NICHD, NIH.
Paper: Alterations of Phosphodiesterases in Adrenocortical Tumors. Fady Hannah-Shmouni, et al. Front Endocrinol (Lausanne). 2016;7:111. PMC5003917, Figure 2
Pathway figure: Aberrations in the cyclic AMP-dependent signaling pathway in adrenocortical tumors
